REV7 (SGD:S000001401)
Organism: Saccharomyces cerevisiae S288C
Type: Gene Ontology causal activity model

Annotated activities:
- REV7 acts in error-prone translesion synthesis [direct assay: PMID 11313481]
- REV7 acts in error-free translesion synthesis [direct assay: PMID 12514101]
Other statements:
- REV7 (contributes to DNA-directed DNA polymerase activity) [direct assay: PMID 8658138]
- REV7 (located in chromatin) [direct assay: PMID 16546083]
- REV7 (located in mitochondrion) [direct assay: PMID 16452144]
- REV7 (part of zeta DNA polymerase complex) [direct assay: PMID 8658138]